Magnesium cation
KEGG compound C00305
Also called: Mg2+; Magnesium(2+); Magnesium ion

Properties:
Formula: Mg
Exact mass: 23.9850
Mol weight: 24.31

Reactions:
ATP + Protoporphyrin + Magnesium cation + H2O <=> ADP + Orthophosphate + Magnesium protoporphyrin + 2 H+ (R03877, EC 6.6.1.1)
Phytyl diphosphate + Chlorophyllide <=> Bacteriopheophytin + Magnesium cation + Diphosphate (R04795)
Chlorophyll a + 2 H+ <=> Pheophytin a + Magnesium cation (R08584, EC 4.99.1.10)
Chlorophyllide + 2 H+ <=> Pheophorbide a + Magnesium cation (R09033, EC 4.99.1.10)

Pathways:
Two-component system (map02020)
Necroptosis (map04217)
Long-term potentiation (map04720)
Phototransduction (map04744)
Mineral absorption (map04978)

Cross-references:
CAS: 22537-22-0
PubChem: 3599
PDB-CCD: MG[PDBj]
NIKKAJI: J3.728A
